Organism: Xanthomonadales
Source: RegPrecise 3
Regulator type: Transcription factor
Regulation mode: repressor
Genomes: Xanthomonas campestris pv. campestris str. ATCC 33913 (5 genes); Xanthomonas axonopodis pv. citri str. 306 (5 genes)
Most common sites: TTGGTACTATATTGGACCT

Regulated gene orthologs, most conserved first:
- nagQ (Predicted transcriptional regulator of N-Acetylglucosamine utilization, GntR family): 2 of 2 genomes (XCC3414, XAC0711)
- nagP (N-acetyl glucosamine transporter, NagP): 2 of 2 genomes (XCC3413, XAC0712)
- nagR (Transcriptional regulator of N-acetylglucosamine utilization, LacI family): 2 of 2 genomes (XCC3412, XAC0713)
- nagB2 (Glucosamine-6-phosphate deaminase [isomerizing], alternative (EC 3.5.99.6)): 2 of 2 genomes (XCC3411, XAC0714)
- nagA (N-acetylglucosamine-6-phosphate deacetylase (EC 3.5.1.25)): 2 of 2 genomes (XCC3410, XAC0715)

Regulog: NagQ - Xanthomonadales
Biological process: N-acetylglucosamine utilization
Effector: N-acetylglucosamine
Regulator family: GntR/Others
